Regulon: ModE regulon
Organism: Desulfuromonas acetoxidans DSM 684
Source: RegPrecise 3
Regulator type: Transcription factor
Regulation mode: repressor (activator)
Size: 4 genes in 1 operons
Method: comparative genomics reconstruction; positions are relative to the first gene's start codon
Biological process: Molybdenum homeostasis
Effector: Molybdate
Regulator family: ModE
Regulator locus tag: Dace_1432
Regulog: ModE - Desulfuromonadales

Regulated operons:
- omp_mod-Dace2069-Dace_2068-Dace_2067. Site: TTGCGTTGTATAGCGTGGCATATAGCGTAA at -86 (score 5.7). Genes: omp_mod (Dace_2070): predicted TonB-dependent outer memberane transporter for molybdate; Dace2069 (Dace_2069): Duplicated ATPase component Dace2069 of energizing module of predicted ECF transporter; Dace_2068: Transmembrane component Dace_2068 of energizing module of predicted ECF transporter; Dace_2067: Core component Dace_2067 of predicted ECF transporter.
